Pathway figure: Proposed regulatory network involving relevant metabolic pathways in Longissimus dorsi muscle (LDM) after composite plant extracts (CPE) addition
Paper: Lipidomics and Transcriptomics Revealed Dietary Complex Plant Extracts Improve Lipid Composition of Longissimus dorsi Muscle in Sheep. Hui Guo, et al. Foods. 2025 Feb;14(4). PMC11853788, F4
Possible Homo sapiens genes, matched automatically to the figure's text: PIK3R1, PC, CTSD, BAX, PLA2G2D, PLA2G4E, PDK1, CTRL, CPE

Caption: Proposed regulatory network involving relevant metabolic pathways in Longissimus dorsi muscle (LDM) after composite plant extracts (CPE) addition. (A) Sphingolipid signaling pathway. (B) Linolenic acid metabolism. (C) Glycosphingolipid biosynthesis. The yellow ovals indicate DEGs. Blue and red boxes represent CTRL and CPE groups, respectively, and the numbers above indicate the relative expression of lipid molecules. * p < 0.05, ns indicates no significant difference
